CH25H (Homo sapiens): relations recorded in KEGG
Pathway Commons derived these pairs by rule from the database's reactions. Any PMIDs belong to those reactions, and may not test the pair.

CH25H catalyses a step that follows the step catalysed by ACAD8; ACADM; ACADS; ACADSB; CHDH [PMID 9852097, 23906661]; CYP17A1; CYP21A2; DEGS1; DHCR7 [PMID 9465114, 9634533, 9653161, 9683613, 9852097, 15670717]; FADS2; LIPA; SCD5; SCLY; SDHA; SOAT1.
CH25H catalyses a step that precedes the step catalysed by ACAD8; ACADM; ACADS; ACADSB; CHDH [PMID 9852097, 23906661]; CYP17A1; CYP21A2; DEGS1; FADS2; SCD5; SCLY; SDHA.